Relations of Homo sapiens MAP3K14 in PhosphoSitePlus, through Pathway Commons

MAP3K14 changes the state of CHUK [PMID 9244310, 9520446, 10195894, 11239468, 11520989, 12409308 and 35 more]; IKBKB [PMID 9346484, 10022904, 10195894, 10823818, 11325957, 11460167 and 46 more]; NFKB2 [PMID 10713156, 10772955, 11239468, 11483504, 11687592, 14676825 and 8 more]; NFKBIA [PMID 7479976, 7739562, 7796813, 7878466, 8550590, 8649784 and 110 more].
MAP3K14 controls phosphorylation of ACTR2 [PMID 21097841, 25601402, 27872092, 33755220]; CHUK [PMID 9520446, 10195894, 11239468, 12409308, 12556537, 15128824 and 31 more]; G6PD [PMID 22424773, 23186163, 25159151, 25850435, 33398181]; IKBKB [PMID 9346484, 10022904, 10195894, 10823818, 11325957, 11460167 and 46 more]; NFKB2 [PMID 11239468, 11687592, 15140882, 15310758, 18617892, 22388891 and 2 more]; NFKBIA [PMID 7479976, 7739562, 7796813, 7878466, 8550590, 8649784 and 110 more].
MAP3K14 has its phosphorylation controlled by CHUK [PMID 20501937].